Two-compartment (neuron and astrocyte) model used to illustrate the metabolic pathway of label flow from BHB
Cortical substrate oxidation during hyperketonemia in the fasted anesthetized rat in vivo. Lihong Jiang, et al. J Cereb Blood Flow Metab. 2011 Dec;31(12):2313-2323. PMC3323194, F1

Two-compartment (neuron and astrocyte) model used to illustrate the metabolic pathway of label flow from BHB. CMRkb=(VAcCoA−kbA+VAcCoA−kbN)/2, CMRglc(ox)=(VpdhA+VpdhN+Vpc)/2. The OAA label distribution in astrocytes is shown for the pathway from succinate (equal labeling of OAA at C2 and C3) and pyruvate carboxylase (unlabeled carbon entry and dilution of OAA at C2). BHB, -β-hydroxybutyrate; OAA, oxaloacetate.
